A pathway in Homo sapiens.

Steps of the pathway:
- Diet leads to ORGANIC Se (SeMet, SeC) (dashed line)
- Diet leads to INORGANIC Se (Selenate, Selenite) (dashed line)
- ORGANIC Se (SeMet, SeC) leads to SeMet
- SeMet leads to MethylSelenol MeSeH (stimulated by Cystathionine g-lyase (CTH))
- MethylSelenol MeSeH leads to Hydrogen selenide
- Hydrogen selenide leads to MethylSelenol MeSeH
- Hydrogen selenide leads to SeC
- Hydrogen selenide leads to Selenophosphate (stimulated by (Sephs2, Sephs1))
- Selenophosphate -- Sla (SEPSECS)
- INORGANIC Se (Selenate, Selenite) leads to (Selenite, Selenate)
- (Selenite, Selenate) leads to Hydrogen selenide (stimulated by (TXNRD3, TXNRD1, TXNRD2))
- Body proteins leads to SeMet
- Sec tRNA[ser]sec leads to Seryl-tRNA[ser](sec) (stimulated by (Sars (SARS1), Sars2))
- Seryl-tRNA[ser](sec) leads to Phosphoseryl-tRNA[ser](sec) (stimulated by Pstk)
- Phosphoseryl-tRNA[ser](sec) leads to Selenocysteyl-tRNA sec (stimulated by Sla (SEPSECS))
- Selenocysteyl-tRNA sec leads to SeC (SBP2 (SECISBP2)) (stimulated by (Secp43 (TRNAU1AP), SBP2 (SECISBP2), eEFSec))
- SeC (SBP2 (SECISBP2)) leads to SBP2 (SECISBP2)
- UGA leads to Selenoproteins
- TXNRD2 -- TXNRD1
- DIO2 -- DIO1
- SEPN1 (SELENON) -- Sep15 (SELENOF)
- SelI (SELENOI) -- SelH (SELENOH)
- GPX3 -- GPX1

Also drawn, without a connecting line: Se transport and storage (SEPP1 (SELENOP)); Selenium binding proteins (Fabp1, Selenbp1); Transcription factors (Sp1, Pouf2f1 (POU2F1), CREM, Sp3, JUN, Nfe2l2, NFKB-p65 (RELA), NFKB-p105 (NFKB1), FOS); Sec synthesis (SPS2 (SEPHS2)); Rpl30

Gene products (47): RPL30, SELENOO, SP1, SECISBP2, SEPHS2, SELENOS, TRNAU1AP, GPX6, GPX1, TXNRD3, POU2F1, CREM, MSRB1, SELENOI, SP3, GPX3, SELENOK, SELENOF, SELENON, JUN, FABP1, EEFSEC, NFE2L2, DIO3, SCLY, SELENOW, SELENOT, RELA, TXNRD1, GPX4, SARS1, DIO2, SEPSECS, CTH, DIO1, TXNRD2, SEPHS1, GPX2, PSTK, NFKB1, SELENOM, SELENOP, SARS2, SELENOV, SELENOH, FOS, SELENBP1

Small molecules: MethylSelenol MeSeH (Chemspider 389633), Selenite (HMDB0011119), SeC (HMDB0003288), Hydrogen selenide (HMDB0011110), Selenophosphate (HMDB0006407), SeMet (HMDB0003966), Selenate (Chemspider 24657)

Pathway name: Selenium metabolism and selenoproteins
Organism: Homo sapiens. WikiPathways WP28.
Classified as: selenoamino acid metabolic pathway

Organic and inorganic sources of selenium from diet are metabolised by a series of reactions, leading to SeC biosynthesis and transcriptional regulation of a set of selenoproteins. Also refer to the selenoprotein database at www.selenodb.org.

Proteins on this pathway have targeted assays available via the CPTAC Assay Portal.

Diagram labels: demethylation; methyl transferase; GSH; TrX; SeC biosynthesis; Nucleus; SeC; AUG; coding region; STOP; Se = Selenium, SeMet = SelenoMethionine, SeC = Selcysteine, H2Se = Selenide, GSH = gluthatione, Trx = Thioredoxin
Notes on components:
- TXNRD3: Although the geneID is correct, the sequence of this gene was guessed by analogy.
- Cystathionine g-lyase (CTH): Cystathionine gamma-lyase is the mammalian form of bacterial methionine gamma-lyase.
Literature for components:
- SeMet: PMID 15817859, 1723887
- SeMet: PMID 1723887, 2539918, 17448899
References:
- Gromer S et al. (2005) Human selenoproteins at a glance. Cell Mol Life Sci. PMID 16231092
- Small-Howard AL et al. (2005) Unique features of selenocysteine incorporation function within the context of general eukaryotic translational processes. Biochem Soc Trans. PMID 16246153
- Soda K et al. (1999) Vitamin B6 enzymes participating in selenium amino acid metabolism. Biofactors. PMID 10609891
- Thompson HJ et al. . PMID 1723887
- Boosalis MG (2008) The role of selenium in chronic disease. Nutr Clin Pract. PMID 18390782
- Ip C et al. (1989) Tissue selenium levels in selenium-supplemented rats and their relevance in mammary cancer protection. Carcinogenesis. PMID 2539918
- Xia Y et al. (2005) Effectiveness of selenium supplements in a low-selenium area of China. Am J Clin Nutr. PMID 15817859
- Commandeur JN et al. . PMID 10900257
- Xu XM et al. (2007) Biosynthesis of selenocysteine on its tRNA in eukaryotes. PLoS Biol. PMID 17194211
- Papp LV et al. (2007) From selenium to selenoproteins: synthesis, identity, and their role in human health. Antioxid Redox Signal. PMID 17508906
- Wang H et al. (2007) Elemental selenium at nano size possesses lower toxicity without compromising the fundamental effect on selenoenzymes: comparison with selenomethionine in mice. Free Radic Biol Med. PMID 17448899